Class: enzyme

Members:
amylase alpha 2A: AMY2A (amylase alpha 2A)
alpha glucosidase: GAA (alpha glucosidase)
glucosylceramidase beta: GBA1 (glucosylceramidase beta 1)
maltase-glucoamylase: MGAM (maltase-glucoamylase)
heparanase: HPSE (heparanase)
klotho: KL (klotho)

Target family: Glycosidases